Regulon: UxuR regulon
Organism: Bacillus clausii KSM-K16
Source: RegPrecise 3
Regulator type: Transcription factor
Regulation mode: repressor
Size: 5 genes in 2 operons
Method: comparative genomics reconstruction; positions are relative to the first gene's start codon
Biological process: Glucuronate utilization
Regulator family: LacI
Regulator locus tag: ABC0302
Regulog: UxuR - Bacillales

Regulated operons:
Operon uxuR
  Sites: TTATAACAACGTTGTTATTT at -141 (score 7); TTATAACAACGTTGTTATTT at -92 (score 7)
  uxuR (ABC0302): Predicted glucuronate utilization transcriptional regulator UxuR, LacI family
Operon uxuP-uxuQ-uxuM-aguA
  Sites: AAATAACAACGTTGTTATAA at -87 (score 7); AAATAACAACGTTGTTATAA at -38 (score 7)
  uxuP (ABC0301): Predicted glucuronate TRAP-type transporter, periplasmic component
  uxuQ (ABC0300): Predicted glucuronate TRAP-type transporter, small permease component
  uxuM (ABC0299): Predicted glucuronate TRAP-type transporter, large permease component
  aguA (ABC0298): Alpha-glucosidase (EC 3.2.1.20)
